MNXR192120: (gibberellin-20),2-oxoglutarate:oxygen oxidoreductase (3beta-hydroxylating)

Reaction: Gibberellin A1 + CO2 + succinate = Gibberellin A20 + 2-oxoglutarate + O2
Mass and charge balanced.
Compounds:
- Gibberellin A1 (MNXM1364180; keggC:C00859), C19H24O6, charge 0, SMILES C=C1C[C@]23C[C@@]1(O)CC[C@H]2[C@@]12CC[C@H](O)[C@](C)(C(=O)O1)[C@H]2[C@@H]3C(=O)O
- CO2 (MNXM13; chebi:16526), CO2, charge 0, SMILES O=C=O
- succinate (MNXM25; chebi:30031), C4H4O4, charge -2, SMILES O=C([O-])CCC(=O)[O-]
- Gibberellin A20 (MNXM1364182; keggC:C02035), C19H24O5, charge 0, SMILES C=C1C[C@]23C[C@@]1(O)CC[C@H]2[C@@]12CCC[C@](C)(C(=O)O1)[C@H]2[C@@H]3C(=O)O
- 2-oxoglutarate (MNXM1368744; chebi:16810), C5H4O5, charge -2, SMILES O=C([O-])CCC(=O)C(=O)[O-]
- O2 (MNXM735438; chebi:15379), O2, charge 0, SMILES O=O
EC numbers: 1.14.11.15 (gibberellin 3beta-dioxygenase)

The same reaction in each source database:
- KEGG R03009 ((gibberellin-20),2-oxoglutarate:oxygen oxidoreductase (3beta-hydroxylating)): Gibberellin A20 + 2-Oxoglutarate + Oxygen <=> Gibberellin A1 + Succinate + CO2
- MetaCyc RXN1F-170: gibberellin A20 + 2-oxoglutarate + dioxygen => gibberellin A1 + succinate + CO2
- ModelSEED rxn02158 ((Gibberellin-20),2-oxoglutarate:oxygen oxidoreductase (3beta-hydroxylating); (3beta-hydroxylating); (Gibberellin-20),2-oxoglutarate:oxygen oxidoreductase; (gibberellin-20),2-oxoglutarate:oxygen oxidoreductase (3beta-hydroxylating); (gibberrellin-20),2-oxoglutarate: oxygen oxidoreductase (3beta-hydroxylating); R03009; gibberellin 3beta-dioxygenase; gibberellin 3beta-hydroxylase): O2 + 2-Oxoglutarate + Gibberellin 20 = CO2 + Succinate + Gibberellin 1
- ModelSEED rxn26515 (gibberellin 3beta-dioxygenase; (3beta-hydroxylating); (Gibberellin-20),2-oxoglutarate:oxygen oxidoreductase; (Gibberellin-20),2-oxoglutarate:oxygen oxidoreductase (3beta-hydroxylating); (gibberellin-20),2-oxoglutarate:oxygen oxidoreductase (3beta-hydroxylating); (gibberrellin-20),2-oxoglutarate: oxygen oxidoreductase (3beta-hydroxylating); RXN1F-170.c; gibberellin 3beta-hydroxylase): O2 + 2-Oxoglutarate + Gibberellin 20 = CO2 + Succinate + Gibberellin 1
